SynGO synapse annotation of Prkn
GO-CAM causal activity model. Organism: Rattus norvegicus.
Rationale: Fig.2: "Parkin interacts with GluK2" Fig.3: "Parkin ubiquitinates GluK2" Fig.4: "Loss of parkin function increases surface GluK2 levels, KAR currents and causes excitotoxicity" Note: - Parkin, PARK2 is a ubiquitin ligase that modifies the KAR thereby regulating its surface expression. - Data on synaptic KARs is not included in this paper but implied by the authors. However, the authors mention: "Parkin also mediates endophilin-A1 ubiquitination and some evidence suggests that endophilin-A-mediated parkin recruitment promotes synaptic protein ubiquitination9. The loss of endogenous parkin sensitizes in vitro midbrain dopaminergic neurons to kainate toxicity10, increases excitatory glutamatergic synapse numbers and increases vulnerability to synaptic excitotoxicity in cultured hippocampal neurons6. Hence, although current knowledge strongly suggests that parkin intervenes in modulating glutamatergic synapse function, the underlying molecular mechanism is unknown. We hypothesized that parkin may directly regulate ionotropic glutamate receptors of the N-methyl-d-aspartate (NMDAR), α-amino-3-hydroxy-5-methyl-4-isoxazolepropionic acid (AMPAR) or kainate receptor (KAR) types. Our results show that parkin regulates KAR function and suggest that KAR may have a pathogenetic role in parkin-related ARJP.". Experimental description: - "Plasmids encoding complementary DNA for human parkin and parkin domains (Ubl-linker, aa 1-237; RING1, aa 217-310; RING2, aa 395-465) were described previously36." - "Primary rat hippocampal neurons were prepared from embryonic day 18-19 rat brains"

Annotated activities:
1. activity of Prkn [RNAi, cell fractionation, cell-based assay, direct assay, over expression analysis, patch-clamp recording, qualitative western immunoblotting: PMID 25316086]
   part of: regulation of postsynaptic membrane neurotransmitter receptor levels (occurs in glutamatergic synapse (part of hippocampal formation)) [PMID 25316086]

Gene products: Prkn